# isovaleryl-homoserine lactone synthase
EC 2.3.1.228
Class: Transferases > Acyltransferases > Transferring groups other than aminoacyl groups
Systematic name: isovaleryl-CoA:S-adenosyl-L-methionine isovaleryltranserase (lactone-forming, methylthioadenosine-releasing)
Also called: IV-HSL synthase; BjaI

Reaction
* isovaleryl-CoA + S-adenosyl-L-methionine = CoA + S-methyl-5'-thioadenosine + N-isovaleryl-L-homoserine lactone

Reactions in KEGG
* 3-Methylbutanoyl-CoA + S-Adenosyl-L-methionine <=> CoA + 5'-Methylthioadenosine + N-Isovaleryl-L-homoserine lactone (R10526)

Substrates
* isovaleryl-CoA; S-adenosyl-L-methionine

Products
* CoA; S-methyl-5'-thioadenosine; N-isovaleryl-L-homoserine lactone

Comment
* The enzyme, found in the bacterium Bradyrhizobium japonicum, does not accept isovaleryl-[acyl-carrier protein] as acyl donor (cf. EC 2.3.1.184, acyl-homoserine-lactone synthase).

Orthologs
* acyl-homoserine lactone synthase (bjaI, rpaI, K18096)

History
* EC 2.3.1.228 created 2013

References
* Lindemann A et al. Isovaleryl-homoserine lactone, an unusual branched-chain quorum-sensing signal from the soybean symbiont Bradyrhizobium japonicum. Proc Natl Acad Sci U S A 108:16765-70 (2011) PMID:21949379
